CCDC82 (Homo sapiens): relations recorded in Comparative Toxicogenomics Database
Gene-to-gene relations here were derived automatically, often by joining two papers through a shared chemical. They need not mean that one gene acts on the other.

CCDC82 has its expression controlled by TGFB1 [PMID 30165855].
CCDC82 is affected by (-)-demecolcine [PMID 23649840]; 17beta-estradiol [PMID 30165855]; 2,3,7,8-tetrachlorodibenzodioxine [PMID 21570461, 22574217]; FR900359 [PMID 37730182]; Vincristine [PMID 23649840]; acrolein [PMID 32845096]; aflatoxin B1 [PMID 27153756]; aflatoxin M1 [PMID 30928695]; benzo[a]pyrene diol epoxide I [PMID 20018196]; bisphenol A [PMID 29275510, 33221593, 33670352]; bortezomib [PMID 20977926]; cyclosporin A [PMID 20106945]; dicrotophos [PMID 28302478]; ethyl methanesulfonate [PMID 23649840]; formaldehyde [PMID 23649840]; hydralazine [PMID 17183730]; hydrogen peroxide [PMID 18951874]; methotrexate [PMID 17400583]; methyl methanesulfonate [PMID 23649840]; methylparaben [PMID 31745603]; ozone [PMID 32845096]; paracetamol [PMID 26690555, 33387578]; perfluorooctane-1-sulfonic acid [PMID 27153767]; sodium arsenite [PMID 29361514, 34032870]; sunitinib [PMID 31533062].
CCDC82 is affected by theophylline [PMID 18951874]; thimerosal [PMID 27188386]; trichostatin A [PMID 24935251, 28542535]; valproic acid [PMID 17183730, 23179753, 24935251, 29154799]; vorinostat [PMID 27188386].